# hsa-miR-370-5p

Organism: Homo sapiens
Source: miRTarBase
Content: experimentally tested microRNA to target interactions; genes are those of the organism named

Repressed targets with strong evidence (2):
- KLF7 (KLF transcription factor 7): Luciferase reporter assay, Western blotting, Microarray, qRT-PCR, Immunoprecipitaion (IP), Immunohistochemistry (IHC), in vitro cullelar assays, In situ hybridization, Flow cytometry (site AUAGUUGGGGGAAAAUGACCUAG//GGCCCACCAUGACUUGUGACCUA); PMID 34686662
- PTEN (phosphatase and tensin homolog): Flow, Immunofluorescence, Immunohistochemistry, Luciferase reporter assay, qRT-PCR, Western blot; PMID 27499479

Weak evidence from HITS-CLIP, PMID 19536157 (4):
URM1, MT1A, ZNF154, ZBTB8B

Weak evidence from HITS-CLIP, PMID 23313552 (7):
HSPA6 PNPO ZSWIM7 SLCO3A1 SFT2D2 ATG9A MIDEAS

Weak evidence from HITS-CLIP, PMID 23824327 (9):
FCHSD1, KLHL4, DNAJC19, CLCN7, RFX1, SERBP1, HINT1, FOXN3, L2HGDH

Weak evidence from HITS-CLIP, PMID 24906430 (1):
NLRP11

Weak evidence from HITS-CLIP, PMID 27418678 (3):
MAP2 FXN ZC2HC1C

Weak evidence from HITS-CLIP, PMID 28735896 (2):
BORCS7 ABCF1

Weak evidence from PAR-CLIP, PMID 20371350 (2):
MTRNR2L11, MTRNR2L3

Weak evidence from PAR-CLIP, PMID 21572407 (1):
- CBX5 (chromobox 5)

Weak evidence from PAR-CLIP, PMID 22012620 (2):
- MTRNR2L7 (MT-RNR2 like 7 (pseudogene))
- TPR (translocated promoter region, nuclear basket protein)

Weak evidence from PAR-CLIP, PMID 22291592 (2):
RPS6KA2 ZNF620

Weak evidence from PAR-CLIP, PMID 23446348 (2):
EIF4H SIK1

Weak evidence from PAR-CLIP, PMID 23592263 (13):
SERPINH1 GARIN3 GNPNAT1 TSC22D2 PTMA NLN PRELP SMOX ATXN1L NAA50 UGGT1 CRY2 TGOLN2

Weak evidence from PAR-CLIP, PMID 24398324 (1):
- NEURL1B (neuralized E3 ubiquitin protein ligase 1B)

Weak evidence from PAR-CLIP, PMID 26701625 (7):
ASB16, ATG2A, CHD4, DIRAS1, MYH9, SUSD1, WDTC1

Weak evidence from PAR-CLIP, PMID 27292025 (1):
WNT8B
